Reaction: ATP + L-Histidine + 4-Aminobutanoate <-> ADP + Phosphate + Homocarnosine (SABIO-RK)

Gallus gallus: carnosine synthase (EC 6.3.2.11), CARNS1 (D3KCC4). Source: Molecular identification of carnosine synthase as ATP-grasp domain-containing protein 1 (ATPGD1) (PMID 20097752).
  - L-Histidine + ATP + 4-Aminobutanoate => ADP + Phosphate + Homocarnosine; tissue breast muscle; 37 °C; Km(4-Aminobutanoate) 0.00035 ± 2e-05 M, Vmax 1.402e-06 ± 2.667e-08 mol s^-1 g^-1, concentration(L-Histidine) 0.003 M, concentration(ATP) 0.003 M, kcat/Km(4-Aminobutanoate) 440 M^-1 s^-1
Homo sapiens: carnosine synthase (EC 6.3.2.11), CARNS1 (A5YM72). Source: Molecular identification of carnosine synthase as ATP-grasp domain-containing protein 1 (ATPGD1) (PMID 20097752).
  - L-Histidine + 4-Aminobutanoate + ATP => ADP + Homocarnosine + Phosphate; tissue brain; recombinant; 37 °C; kcat/Km(4-Aminobutanoate) 50 M^-1 s^-1, concentration(L-Histidine) 0.003 M, Vmax 9.117e-07 ± 2e-08 mol s^-1 g^-1, concentration(ATP) 0.003 M, Km(4-Aminobutanoate) 0.00184 ± 0.00011 M
Mus musculus: carnosine synthase (EC 6.3.2.11), Carns1 (Q6ZPS2). Source: Molecular identification of carnosine synthase as ATP-grasp domain-containing protein 1 (ATPGD1) (PMID 20097752).
  - 4-Aminobutanoate + ATP + L-Histidine => ADP + Phosphate + Homocarnosine; tissue muscle; recombinant; 37 °C; Km(4-Aminobutanoate) 0.00644 ± 0.00033 M, concentration(L-Histidine) 0.003 M, kcat/Km(4-Aminobutanoate) 70 M^-1 s^-1, concentration(ATP) 0.003 M, Vmax 3.967e-06 ± 8.333e-08 mol s^-1 g^-1